TreR (RgrA) regulon
Lactococcus lactis subsp. lactis Il1403, RegPrecise 3

Biological process: Trehalose utilization
Effector: Trehalose-6-phosphate
Regulator family: GntR/Others
Regulator locus tag: L0150
Regulog: TreR (RgrA) - Streptococcaceae
Regulator type: Transcription factor
Size: 5 genes in 2 operons
Method: comparative genomics reconstruction; positions are relative to the first gene's start codon

Regulated operons:
Operon treR
  Site: TGAAGTTGTACGTACAAGTTAA at -93 (score 7.4)
  treR (L0150): Trehalose utilization transcriptional regulator RgrA, GntR family
Operon treP-treP-trePP-pgmB
  Site: TTAACTTGTACGTACAACTTCA at -39 (score 7.4)
  treP (L37338): Trehalose-specific PTS, IIBC component (EC 2.7.1.69)
  treP (L37906): Trehalose-specific PTS, IIBC component (EC 2.7.1.69)
  trePP (L39593): Trehalose 6-phosphate phosphorylase (EC 2.4.1.216)
  pgmB (L0001): Beta-phosphoglucomutase (EC 5.4.2.6)
